Organism: Homo sapiens
Source: UbiBrowser, known E3 ligase substrates

Substrates (2):
- RNF187 (ring finger protein 187): PMID 20852630
- YAP1 (Yes1 associated transcriptional regulator): PMID 32198343

E3 family: RING
E3 ubiquitin ligase: RNF187 (ring finger protein 187)
